Pathway figure: Outline of the gibberellin biosynthetic pathway from ent-kaurene to GA53
Paper: Cloning of the Arabidopsis ent-kaurene oxidase gene GA3. Chris A. Helliwell, et al. Proc Natl Acad Sci U S A. 1998 Jul 21;95(15):9019-9024. PMC21195, Figure 1

Caption: Outline of the gibberellin biosynthetic pathway from ent-kaurene to GA53. The reactions catalyzed by ent-kaurene oxidase, ent-kaurenoic acid hydroxylase, GA12-aldehyde synthase, 7-oxidase and 13-hydroxylase are shown together with the structures of the intermediates.
